Compound: Carpaine
KEGG compound C10135

Properties:
  Formula: C28H50N2O4
  Exact mass: 478.3771
  Mol weight: 478.71

Classification:
  Phytochemical compounds > Alkaloids > Alkaloids derived from lysine > Piperidine alkaloids

Cross-references:
  CAS: 3463-92-1
  PubChem: 12321
  ChEBI: 3433
  KNApSAcK: C00002026
  J-GLOBAL: J14.437A
